SLC1A2 homotrimer complex (Excitatory amino acid transporter 2, SLC1A2, UniProt P43004)

Organism: Homo sapiens

Function
Transports L-glutamate and also L- and D-aspartate. Essential for terminating the postsynaptic action of glutamate by rapidly removing released glutamate from the synaptic cleft. Acts as a symport by cotransporting sodium